# NACA-BTF3 complex

Organism: Homo sapiens
Source: CORUM
Cell line: HeLa cells
Purification: anti tag coimmunoprecipitation; molecular sieving; fluorescence microscopy
Reference: PMID 10982809

The NAC complex is the first cytosolic factor to contact the nascent polypeptide chain as it grows on the ribosome and thus may be key in regulating early events in protein folding and transport. It has been established that NAC prevents SRP (signal recognition particle) binding to inappropriate nascent chains, i.e. those lacking a signal peptide. NAC also prevents binding of inappropriate ribosomes to translocons on the ER by blocking the putative ribosomal M-site.

Subunits (2):
- BTF3 (basic transcription factor 3): Transcription factor BTF3
- NACA (nascent polypeptide associated complex subunit alpha): Nascent polypeptide-associated complex subunit alpha

Synonyms: NAC complex
Functions: cytosol; translation
